GSK3A
Type: protein
Organism: Homo sapiens
Identifier: P49840
Protein name: Glycogen synthase kinase-3 alpha

Targets:
1. GSK3A up-regulates the activity of ARHGAP31 by phosphorylation at Thr789. PMID 17158447
2. GSK3A up-regulates GSK3A by phosphorylation at Tyr279. PMID 18701488
3. GSK3A up-regulates the activity of LRP6 by phosphorylation at Ser1490. PMID 35487243
4. GSK3A up-regulates MAF by phosphorylation. PMID 18042454
5. GSK3A up-regulates the activity of MAFA by phosphorylation at Thr57, Thr53, Ser49, Ser61. PMID 18042454
6. GSK3A up-regulates MAFB by phosphorylation. PMID 18042454
7. GSK3A up-regulates MITF by phosphorylation at Ser405. PMID 10587587
8. GSK3A up-regulates the activity of NIFK by phosphorylation at Thr234. PMID 16244663
9. GSK3A up-regulates the activity of OSBP2 by phosphorylation. PMID 30925160
10. GSK3A up-regulates the activity of PPARA by phosphorylation at Ser280. PMID 30745182
11. GSK3A up-regulates the activity of RELA by phosphorylation at Thr254. PMID 22761446
12. GSK3A up-regulates the activity of STMN3 by phosphorylation at Ser60. PMID 22577147
13. GSK3A up-regulates TSC2 by phosphorylation; target modified by phosphorylation:Ser1387. PMID 20226003, PMID 16959574
14. GSK3A down-regulates the activity of AKT (protein family) by phosphorylation at Thr312. PMID 23142783
15. GSK3A down-regulates the activity of AKT1 by phosphorylation at Thr312. PMID 23142783
16. GSK3A down-regulates the activity of ANKRD28 by phosphorylation at Ser1007; target modified by phosphorylation:Ser1011. PMID 17023142
17. GSK3A destabilizes BCL3 by phosphorylation at Ser402, Ser406. PMID 15469820
18. GSK3A down-regulates CAMKK2 by phosphorylation at Ser133, Ser129, Ser137. PMID 22778263
19. GSK3A destabilizes CD274 by phosphorylation at Ser279. PMID 33879767
20. GSK3A down-regulates the activity of EIF2B5 by phosphorylation at Ser540. PMID 11500362
21. GSK3A down-regulates the activity of FCAR by phosphorylation at Ser284. PMID 30766540
22. GSK3A destabilizes GATA6 by phosphorylation at Ser37. PMID 27273097
23. GSK3A destabilizes GPSM3 by phosphorylation at Ser35. PMID 22843681
24. GSK3A down-regulates the activity of GRB14 by phosphorylation at Ser362, Ser358, Ser366. PMID 28130417
25. GSK3A down-regulates GYS1 by phosphorylation at Ser641. PMID 14593110
26. GSK3A destabilizes IL17RA by phosphorylation at Thr780. PMID 26871944
27. GSK3A down-regulates JUN by phosphorylation at Ser243, Thr239, Ser249. PMID 1846781, PMID 16023596
28. GSK3A down-regulates MAF by phosphorylation. PMID 18042454
29. GSK3A destabilizes MAFA by phosphorylation at Ser49, Ser61, Thr53, Thr57. PMID 18042454
30. GSK3A down-regulates MAFB by phosphorylation. PMID 18042454
31. GSK3A down-regulates MAPT by phosphorylation at Ser579. PMID 7566348, PMID 9771888
32. GSK3A down-regulates the activity of MAPT by phosphorylation at Ser641. PMID 7706316
33. GSK3A destabilizes MCL1 by phosphorylation at Ser159. PMID 16543145
34. GSK3A destabilizes MYC by phosphorylation at Thr58. PMID 16023596
35. GSK3A down-regulates the activity of NBR1 by phosphorylation at Thr586. PMID 24879152
36. GSK3A destabilizes NCOA3 by phosphorylation at Ser509. PMID 17574025
37. GSK3A down-regulates the activity of NEFH by phosphorylation. PMID 8627328
38. GSK3A destabilizes NOL3 by phosphorylation. PMID 28670266
39. GSK3A down-regulates NOTCH1 by phosphorylation. PMID 19214430
40. GSK3A destabilizes RICTOR by phosphorylation at Thr1695. PMID 25897075
41. GSK3A down-regulates SFPQ by phosphorylation at Thr687. PMID 20932480
42. GSK3A destabilizes STAT2 by phosphorylation at Thr385, Ser381, Ser393. PMID 31843895
43. GSK3A destabilizes UNG by phosphorylation at Thr60, Ser64; target modified by phosphorylation:Ser64. PMID 27875297
44. GSK3A acts, with unknown effect, on PKD2 by phosphorylation at Ser76. PMID 16551655